Organism: Escherichia coli O17:K52:H18 (strain UMN026 / ExPEC)

Sub-pathway: UDP-4-deoxy-4-formamido-beta-L-arabinose from UDP-alpha-D-glucuronate
Step 1 of 3: Bifunctional polymyxin resistance protein ArnA, gene arnA (ECUMN_2596), UniProt B7N5M0, EC 2.1.2.13, 1.1.1.305
  UDP-alpha-D-glucuronate + NAD(+) = UDP-beta-L-threo-pentopyranos-4-ulose + CO2 + NADH [RHEA:24702]
  UDP-4-amino-4-deoxy-beta-L-arabinose + (6R)-10-formyltetrahydrofolate = UDP-4-deoxy-4-formamido-beta-L-arabinose + (6S)-5,6,7,8-tetrahydrofolate + H(+) [RHEA:24706]
  Function: Bifunctional enzyme that catalyzes the oxidative decarboxylation of UDP-glucuronic acid (UDP-GlcUA) to UDP-4-keto-arabinose (UDP-Ara4O) and the addition of a formyl group to UDP-4-amino-4-deoxy-L-arabinose (UDP-L-Ara4N) to form UDP-L-4-formamido-arabinose (UDP-L-Ara4FN). The modified arabinose is attached to lipid A and is required for resistance to polymyxin and cationic antimicrobial peptides.
  Evidence for the pathway: by sequence model
Step 2 of 3: UDP-4-amino-4-deoxy-L-arabinose--oxoglutarate aminotransferase, gene arnB (ECUMN_2594), UniProt B7N5L8, EC 2.6.1.87
  UDP-4-amino-4-deoxy-beta-L-arabinose + 2-oxoglutarate = UDP-beta-L-threo-pentopyranos-4-ulose + L-glutamate [RHEA:24710]
  Cofactors: pyridoxal 5'-phosphate
  Evidence for the pathway: by sequence model
Step 3 of 3: Bifunctional polymyxin resistance protein ArnA, gene arnA (ECUMN_2596), UniProt B7N5M0, EC 2.1.2.13, 1.1.1.305
  UDP-alpha-D-glucuronate + NAD(+) = UDP-beta-L-threo-pentopyranos-4-ulose + CO2 + NADH [RHEA:24702]
  UDP-4-amino-4-deoxy-beta-L-arabinose + (6R)-10-formyltetrahydrofolate = UDP-4-deoxy-4-formamido-beta-L-arabinose + (6S)-5,6,7,8-tetrahydrofolate + H(+) [RHEA:24706]
  Evidence for the pathway: by sequence model

Pathway: UDP-4-deoxy-4-formamido-beta-L-arabinose biosynthesis (nucleotide-sugar biosynthesis) in Escherichia coli O17:K52:H18 (strain UMN026 / ExPEC).
